MNXR159534: RXN-12960

Reaction: Alpha-maltose 1-phosphate + ADP = D-maltose + ATP
Not balanced or not checked.
Compounds:
- Alpha-maltose 1-phosphate (MNXM1093343; biggM:malt1p)
- ADP (MNXM40333; chebi:456216), C10H12N5O10P2, charge -3, SMILES NC1=NC=NC2=C1N=CN2[C@@H]1O[C@H](COP(=O)([O-])OP(=O)([O-])[O-])[C@@H](O)[C@H]1O
- D-maltose (MNXM1106000; chebi:17306), C12H22O11, charge 0, SMILES OC[C@H]1O[C@H](O[C@H]2[C@H](O)[C@@H](O)C(O)O[C@@H]2CO)[C@H](O)[C@@H](O)[C@@H]1O
- ATP (MNXM3; chebi:30616), C10H12N5O13P3, charge -4, SMILES NC1=NC=NC2=C1N=CN2[C@@H]1O[C@H](COP(=O)([O-])OP(=O)([O-])OP(=O)([O-])[O-])[C@@H](O)[C@H]1O

The same reaction in each source database:
- BiGG MAK (RXN-12960): ADP C10H12N5O10P2 + H+ + Alpha-maltose 1-phosphate = ATP C10H12N5O13P3 + Maltose C12H22O11
